L-2 hydroxyglutaric acid metabolic pathway
An interesting case of metabolic dystonia: L-2 hydroxyglutaric aciduria. Padma Balaji, et al. Ann Indian Acad Neurol. 2014 Jan-Mar;17(1):97-99. PMC3992782, F1

L-2 hydroxyglutaric acid metabolic pathway. NADH: Nicotinamide adenine dinucleotide, FAD: Flavin adenine dinucleotide
